MNXR173899: type III phosphoinositide 3-kinase

Reaction: L-1-phosphatidyl-inositols + ATP = H(+) + ADP + CPD-177
Mass and charge balanced.
Compounds:
- L-1-phosphatidyl-inositols (MNXM1105988; seedM:cpd27343), C11H16O13P*2, charge -1, SMILES [*]C(=O)OC[C@H](COP(=O)([O-])O[C@@H]1[C@H](O)[C@H](O)[C@@H](O)[C@H](O)[C@H]1O)OC([*])=O
- ATP (MNXM3; chebi:30616), C10H12N5O13P3, charge -4, SMILES NC1=NC=NC2=C1N=CN2[C@@H]1O[C@H](COP(=O)([O-])OP(=O)([O-])OP(=O)([O-])[O-])[C@@H](O)[C@H]1O
- H(+) (MNXM1; mnx:PROTON), H, charge 1, SMILES [H+]
- ADP (MNXM40333; chebi:456216), C10H12N5O10P2, charge -3, SMILES NC1=NC=NC2=C1N=CN2[C@@H]1O[C@H](COP(=O)([O-])OP(=O)([O-])[O-])[C@@H](O)[C@H]1O
- CPD-177 (MNXM507025; seedM:cpd24354), C11H15O16P2*2, charge -3, SMILES [*]C(=O)OC[C@H](COP(=O)([O-])O[C@@H]1[C@H](O)[C@H](OP(=O)([O-])[O-])[C@@H](O)[C@H](O)[C@H]1O)OC([*])=O
EC numbers: 2.7.1.137 (phosphatidylinositol 3-kinase)

The same reaction in each source database:
- ModelSEED rxn16849 (type III phosphoinositide 3-kinase; 1-PHOSPHATIDYLINOSITOL-3-KINASE-RXN.c; 1-phosphatidylinositol 3-kinase; ATP:1-phosphatidyl-1D-myo-inositol 3-phosphotransferase; PI3-kinase; PTDINS-3-kinase; Phosphatidylinositol 3-kinase; Vps34p; phosphatidylinositol 3-kinase; type I phosphatidylinositol kinase): ATP + L-1-phosphatidyl-inositols = ADP + H+ + CPD-177
- ModelSEED rxn27452 (PI3-kinase; 1-PHOSPHATIDYLINOSITOL-3-KINASE-RXN.v; 1-phosphatidylinositol 3-kinase; ATP:1-phosphatidyl-1D-myo-inositol 3-phosphotransferase; PTDINS-3-kinase; Phosphatidylinositol 3-kinase; Vps34p; phosphatidylinositol 3-kinase; type I phosphatidylinositol kinase; type III phosphoinositide 3-kinase): ATP + L-1-phosphatidyl-inositols = ADP + H+ + CPD-177
